Compound: 4-Chlorophenylacetate
KEGG compound C03077
Also called: 4-Chlorophenylacetic acid

Properties:
- Formula: C8H7ClO2
- Exact mass: 170.0135
- Mol weight: 170.59

Reactions:
- 4-Chlorophenylacetate + Oxygen + NADH + H+ <=> 3,4-Dihydroxyphenylacetate + Hydrochloric acid + NAD+ (R03306, EC 1.14.12.9)
- 4-Chlorophenylacetonitrile + 2 H2O <=> 4-Chlorophenylacetate + Ammonia (R04140, EC 3.5.5.5)
- Bis(4'-chlorophenyl)methane <=> 4-Chlorophenylacetate (R05473)
- 2-(4'-Chlorophenyl)-3,3-dichloropropenoate <=> 4-Chlorophenylacetate (R05474)

Pathways:
- Tyrosine metabolism (map00350)
- Dioxin degradation (map00621)
- Microbial metabolism in diverse environments (map01120)

Cross-references:
- CAS: 1878-66-6
- PubChem: 5975
- NIKKAJI: J7.798D
